STN1 (oligonucleotide/oligosaccharide-binding fold containing 1)
Signalling relations curated in SPIKE. Organism: Homo sapiens.

- Interacts with: TUBGCP4 (Y2H) [PMID 16189514]